# cadC regulon

Organism: Escherichia coli str. K-12 substr. MG1655
Source: Abasy Atlas

Activated targets (3):
- cadA (b4131), CadA: strong evidence
- cadB (b4132), cadaverine:H+ symporter/lysine:cadaverine antiporter: strong evidence
- cadC (b4133), CadC DNA-binding transcriptional activator: strong evidence

Regulator gene: b4133, DNA-binding transcriptional activator CadC
